MNXR137249: D-3-hydroxyacyl-CoA dehydrogenase

Reaction: 3-hydroxylauroyl-CoA + NAD(+) = 3-keto-dodecanoyl-CoA + NADH
Not balanced or not checked.
Compounds:
- 3-hydroxylauroyl-CoA (MNXM10031; seedM:cpd16778)
- NAD(+) (MNXM8; chebi:57540), C21H26N7O14P2, charge -1, SMILES NC(=O)C1=CC=C[N+]([C@@H]2O[C@H](COP(=O)([O-])OP(=O)([O-])OC[C@H]3O[C@@H](N4C=NC5=C4N=CN=C5N)[C@H](O)[C@@H]3O)[C@@H](O)[C@H]2O)=C1
- 3-keto-dodecanoyl-CoA (MNXM10049; seedM:cpd16789)
- NADH (MNXM10; chebi:57945), C21H27N7O14P2, charge -2, SMILES NC(=O)C1=CN([C@@H]2O[C@H](COP(=O)([O-])OP(=O)([O-])OC[C@H]3O[C@@H](N4C=NC5=C4N=CN=C5N)[C@H](O)[C@@H]3O)[C@@H](O)[C@H]2O)C=CC1

The same reaction in each source database:
- ModelSEED rxn12968 (D-3-hydroxyacyl-CoA dehydrogenase; FOX2_4): NAD + 3-hydroxylauroyl-CoA = NADH + H+ + 3-keto-dodecanoyl-CoA
